Caption: Role of chitosan mediated responses in stomata closing mechanism via ABA biosynthesis at cellular level. The signaling induced by chitosan involves hydrogen peroxide via octadecanoid pathway and nitric oxide. Hydrogen peroxide induces both the ABA synthesis and ROS scavenging mechanism while nitric oxide regulates phosphatidic acid (PA) via phospholipase C (PLC) and diacylglyceral kinase (DGK) (PLC/DGK) pathway, and initiates ABA synthesis leading to closure of stomata and activates biotic and abiotic stress responsive genes (Pichyangkura and Chadchawan )
Paper: Application of chitosan on plant responses with special reference to abiotic stress. Akash Hidangmayum, et al. Physiol Mol Biol Plants. 2019 Mar;25(2):313-326. PMC6419706, F2
Pathway figure: Role of chitosan mediated responses in stomata closing mechanism via ABA biosynthesis at cellular level
